A drug

Properties
  Component: Rehmannia root, Cornus fruit, Dioscorea rhizome, Alisma rhizome, Poria sclerotium, Moutan bark, Anemarrhena rhizome, Phellodendron bark

Efficacy
  Antidysuria, Antiedemic, Diuretic

Name of this drug: Chibakujiogan
KEGG drug D10045

Classification
  Risk category of Japanese OTC drugs > Second-class OTC drugs > TCM formulas > Chibakujiogan
  Traditional Chinese Medicine in Japan > Formulas > Formulas for clearing heat > Formulas for clearing heat
  Traditional Chinese Medicine in Japan > Formulas > Formulas for Qi > Formulas for replenishing Qi

Cross-references
  PubChem: 135626765
